Curated chemical-gene interactions, Comparative Toxicogenomics Database
Organism: Mus musculus

The compound results in increased activity of protein:
- Ephx2 (PMID 3621371)

The compound results in increased expression of protein:
- Ephx2 (PMID 3621371)

The compound results in decreased cleavage of protein:
- Star (PMID 24740604)

Interactions in context:
- [the compound co-treated with Polychlorinated Biphenyls] results in increased expression of ACTA2 protein (PMID 31313498)
- LEP protein affects the reaction [[the compound co-treated with Polychlorinated Biphenyls] results in increased expression of ACTA2 protein] (PMID 31313498)
- [the compound co-treated with Polychlorinated Biphenyls] results in increased expression of AGER protein (PMID 31313498)
- the compound inhibits the reaction [8-Bromo Cyclic Adenosine Monophosphate results in increased expression of CYP11A1 protein] (PMID 24740604)
- the compound inhibits the reaction [8-Bromo Cyclic Adenosine Monophosphate results in increased expression of FDXR protein] (PMID 24740604)
- [LEP protein co-treated with the compound co-treated with Polychlorinated Biphenyls] affects the phosphorylation of RELA protein (PMID 31313498)
- [LEP protein co-treated with the compound co-treated with Polychlorinated Biphenyls] affects the phosphorylation of SOD1 protein (PMID 31313498)
- [LEP protein co-treated with the compound co-treated with Polychlorinated Biphenyls] affects the phosphorylation of SOD2 protein (PMID 31313498)
- the compound inhibits the reaction [8-Bromo Cyclic Adenosine Monophosphate results in increased expression of STAR protein] (PMID 24740604)

Effects on cell and tissue processes:
- [Polychlorinated Biphenyls co-treated with Halogenated Diphenyl Ethers co-treated with the compound] results in decreased positive regulation of fat cell differentiation, in 3T3-L1 Cells (PMID 27602593)
- the compound inhibits the reaction [22-hydroxycholesterol results in increased progesterone biosynthetic process], in Leydig Cells, Cell Line, Tumor (PMID 24740604)
- the compound inhibits the reaction [8-Bromo Cyclic Adenosine Monophosphate results in increased progesterone biosynthetic process], in Leydig Cells, Cell Line, Tumor (PMID 24740604)

Compound: Hydrocarbons, Chlorinated (MeSH D006843)
